MYL6B: pathway-derived functional interactions
Reactome functional interaction network. Organism: Homo sapiens.

- MYL6B acts on [catalysis, same complex, shared input] CALD1, ITGA1, ITGB5, LMOD1, PXN, SORBS1, SORBS3, TLN1, TPM1, TPM2, TPM3, TPM4, VCL.
- MYL6B acts on and is acted on by [catalysis, same complex, shared input] MYH11.
- MYL6B acts on and is acted on by [catalysis, shared input] MYL10, MYL11, MYL12A, MYL12B, MYL5, MYL6, MYL7, MYL9.
- MYL6B is acted on by [catalysis] MYLK.
- MYL6B is functionally linked, without direction, to [same reaction] CALM3.